CHD3
Organism: Homo sapiens
Identifier: Q12873
Protein name: ATP-dependent chromatin remodeler CHD3

Regulation collected from pathway and interaction resources:
TRIM28 (Transcription intermediary factor 1-beta) activates CHD3 [HINT, HPRD, Lit-BM-17, PhosphoPoint, SPIKE; PMID 21642969, 24018422, 16169070, 18082607, 11230151]
AR (Androgen receptor) regulates transcription of CHD3 [HTRIdb; PMID 20610535]
HIF1A (Hypoxia-inducible factor 1-alpha) regulates transcription of CHD3 [HTRIdb; PMID 19828020]
Binding partners, no direction known: ACTR1B [HPRD, SPIKE; PMID 16169070]; ADH5 [HPRD, SPIKE; PMID 16169070]; ATP5IF1 [HPRD, SPIKE; PMID 16169070, 16713569]; BARD1 [Lit-BM-17, SPIKE; PMID 15383276, 16713569]; BHLHE40 [HPRD, SPIKE; PMID 16169070]; CASP6 [HPRD, SPIKE; PMID 16169070]; CASP8 [HPRD, SPIKE; PMID 16169070]; CHD3 [HPRD, Lit-BM-17; PMID 10204490, 15383276, 9885572]; CPE [HPRD, SPIKE; PMID 16169070]; CRCT1 [HPRD, SPIKE; PMID 16169070]; CREB1 [HPRD, SPIKE; PMID 16169070]; CSTF2 [HPRD, SPIKE; PMID 16169070, 16713569]; CTTN [HPRD, SPIKE; PMID 16169070]; ENTR1 [HPRD, SPIKE; PMID 16169070]; FBP2 [HPRD, SPIKE; PMID 16169070]; FUBP1 [HPRD, SPIKE; PMID 16169070]; GIT1 [HPRD, Lit-BM-17, SPIKE; PMID 15383276, 16713569]; GPS2 [HPRD, SPIKE; PMID 16169070]; HABP4 [HINT, HPRD, Lit-BM-17, SPIKE; PMID 12505151, 16455055, 16169070]; HDAC1 [HINT, IntAct; PMID 23752268, 26496610, 28977666, 33961781, 35271311]; HSPH1 [HPRD, SPIKE; PMID 16169070]; HTT [HPRD, Lit-BM-17, SPIKE; PMID 15383276, 16713569]; IK [HPRD, SPIKE; PMID 16169070]; IKZF1 [HINT, HPRD, Lit-BM-17; PMID 10204490, 33961781]; IMMT [HPRD, Lit-BM-17, SPIKE; PMID 15383276, 16169070, 16713569]; IVNS1ABP [HPRD, SPIKE; PMID 16169070]; KIF15 [HPRD, SPIKE; PMID 16169070]; KPNB1 [HPRD, SPIKE; PMID 15383276, 16713569]; LRIF1 [HPRD, SPIKE; PMID 15383276]; LUC7L2 [HPRD, SPIKE; PMID 16169070]
Binding partners, no direction known: MAFG [HPRD, SPIKE; PMID 16169070]; MAN2A2 [HPRD, SPIKE; PMID 16169070]; MBD3 [HINT, Lit-BM-17; PMID 25123934, 28977666]; NEFL [HPRD, SPIKE; PMID 15383276, 16713569]; PAICS [HPRD, SPIKE; PMID 16169070]; PCMT1 [HPRD, SPIKE; PMID 16169070]; PIAS4 [HPRD, SPIKE; PMID 15383276, 16713569]; PRG2 [HPRD, SPIKE; PMID 16169070]; PRPF40A [HPRD, Lit-BM-17, SPIKE; PMID 15383276, 16713569]; PSME1 [HPRD, SPIKE; PMID 16169070]; PTN [HPRD, Lit-BM-17, SPIKE; PMID 15383276, 16169070, 16713569]; PTPRS [HPRD, SPIKE; PMID 16169070]; PUF60 [HPRD, SPIKE; PMID 16169070]; RAD51 [HPRD, SPIKE; PMID 16169070]; RBBP7 [HINT, IntAct; PMID 28977666, 33961781]; RETREG2 [HPRD, SPIKE; PMID 16169070, 17145710]; RPL29 [HPRD, SPIKE; PMID 16169070]; SAFB [HPRD, SPIKE; PMID 16169070]; SAT1 [HPRD, SPIKE; PMID 16169070]; SERBP1 [HINT, HPRD, Lit-BM-17, SPIKE; PMID 12505151, 16169070, 17145710]; SERF2 [HPRD, SPIKE; PMID 16169070, 16713569]; SGSM2 [HPRD, SPIKE; PMID 16169070]; SIRT6 [HPRD, Lit-BM-17, SPIKE; PMID 16169070, 21900206]; SLC27A6 [HPRD, SPIKE; PMID 16169070]; SRRT [HPRD, SPIKE; PMID 16169070]; SUMO1 [DIP, HINT, HPRD, LMPID, Lit-BM-17; PMID 21642969, 10961991, 14609633]; SUMO2 [HINT, HPRD, IntAct, Lit-BM-17, SPIKE; PMID 32786267, 16169070, 15383276, 21900206, 16713569]; TAL1 [HINT, HPRD, Lit-BM-17; PMID 19497860, 15383276]; TCERG1 [HPRD, SPIKE; PMID 15383276, 16713569]; THOC7 [HPRD, SPIKE; PMID 16169070, 17145710]
Binding partners, no direction known: TNFRSF14 [HPRD, SPIKE; PMID 16169070]; TP53 [HINT, HPRD, Lit-BM-17, SPIKE; PMID 10961991, 15383276, 16713569]; TSPAN6 [HPRD, SPIKE; PMID 16169070]; TTR [HPRD, Lit-BM-17, SPIKE; PMID 16169070, 21900206]; TXNDC9 [HPRD, SPIKE; PMID 16169070]; UBA3 [HPRD, SPIKE; PMID 16169070]; UBE2I [HPRD, SPIKE; PMID 14609633, 16713569]; VIM [HPRD, SPIKE; PMID 15383276, 16713569]; XRCC4 [HPRD, SPIKE; PMID 16169070, 16713569]; YAE1 [HPRD, Lit-BM-17; PMID 16169070, 21900206]; ZHX1 [HPRD, SPIKE; PMID 15383276, 16713569]

Intercellular roles and location: intracellular